Pathway figure: Wnt/B‐catenin and TGF‐B1/Smad signaling pathways jointly regulate PF
Paper: Buyang Huanwu Decoction Alleviates Bleomycin‐Induced Pulmonary Fibrosis via Wnt/β‐catenin and TGF‐β1/Smad Pathways. Yunyue Zhou, et al. Chem Biodivers. 2026 Feb 12;23(2). PMC12895224, F5
Possible Homo sapiens genes, matched automatically to the figure's text: TGFB1, SMAD7, SMAD3, SMAD2, SMAD4, CTNNB1, APC, MYC

Caption: The Wnt/β‐catenin and TGF‐β1/Smad signaling pathways jointly regulate PF. (Created with Figdraw)
